IGF1–PI3K-induced physiological cardiac hypertrophy: Implications for new heart failure therapies, biomarkers, and predicting cardiotoxicity
IGF1–PI3K-induced physiological cardiac hypertrophy: Implications for new heart failure therapies, biomarkers, and predicting cardiotoxicity. Sebastian Bass-Stringer, et al. J Sport Health Sci. 2021 Dec;10(6):637-647. PMC8724616, F1

A schematic diagram displaying the impact of physical activity or exercise on the IGF1–PI3K–Akt signaling pathway and the downstream physiological outcomes in the heart. Following exercise, IGF1 binds to the IGF1R embedded in the plasma membrane of cardiomyocytes, allowing for binding of p85, the regulatory subunit of PI3Kα. Once bound, p85 recruits p110α, the catalytic subunit of PI3Kα, forming the fully activated form of PI3Kα. Activated PI3Kα catalyzes the phosphorylation of PIP2 to PIP3, which recruits AKT and PDK1 to the plasma membrane. Binding of Akt to PIP3 causes a conformational change in Akt, exposing the phosphorylation sites S473 and T308. Phosphorylation of S473 by MTORC2 and T308 by PDK1 activates Akt allowing for numerous downstream protective physiological changes to the heart (via Akt dependent and Akt independent mechanisms). P within the blue circle signifies phosphorylation. Akt = protein kinase B; BTK = Bruton's tyrosine kinase; HER = human epidermal growth factor receptor; IGF1= insulin-like growth factor 1; IGF1R = insulin-like growth factor receptor; MTORC2 = mammalian target of rapamycin complex 2; NRG1= neuregulin 1; PDK1 = phosphoinositide-dependent kinase 1; PIP2 = phosphatidylinositol 4,5-bisphosphate; PIP3 = phosphatidylinositol (3,4,5)-trisphosphate; PI3K = phosphoinositide 3-kinase; S473 = serine 473; T308 = threonine 308.

Possible Homo sapiens genes, matched automatically to the figure's text: IGF1, IGF1R, PDK1
